Protein: KIF2A (kinesin family member 2A)
Species: Homo sapiens
Database: PhosphoSitePlus regulatory sites
Protein type: Microtubule-binding; Motor
UniProt: O00139

Modified sites with a known effect (5):
- T97 phosphorylation: KIVKNRRtVASIKND | function: intracellular localization | process: cell cycle regulation; cytoskeletal reorganization | PMID 23960144
- S100 phosphorylation: KNRRTVAsIKNDPPS | function: activity, induced; molecular association, regulation; intracellular localization | process: cell cycle regulation | protein binding: DVL1 (induced); DVL3 (induced); DVL2 (induced) | PMID 34417301
- S135 phosphorylation: SSAQQNGsVSDISPV | function: intracellular localization; activity, inhibited | process: cytoskeletal reorganization; cell motility, inhibited | note: decreases MT-binding and depolymerizing activity of KIF2A | PMID 26323690
- S157 phosphorylation: GPPSRRKsNCVKEVE | function: intracellular localization | process: cell cycle regulation; cytoskeletal reorganization | PMID 23960144
- T554 phosphorylation: ANRVKELtVDPTAAG | function: intracellular localization | process: cytoskeletal reorganization | note: similar temporal and spatial localization; microtubule depolymerization, disassemble primary cilia | PMID 25660017
